Polypeptide chain elongation in Paenarthrobacter aurescens (strain TC1)

Class: Protein biosynthesis

Member: Elongation factor P, gene efp (AAur_2273), UniProt A1R701
  Location: Cytoplasm
  Function: Involved in peptide bond synthesis. Stimulates efficient translation and peptide-bond synthesis on native or reconstituted 70S ribosomes in vitro. Probably functions indirectly by altering the affinity of the ribosome for aminoacyl-tRNA, thus increasing their reactivity as acceptors for peptidyl transferase.
  Evidence for the pathway: by sequence model
